Pathway: L-histidine degradation into L-glutamate
Organism: Streptococcus pyogenes serotype M5 (strain Manfredo)

Class: Amino-acid degradation

Sub-pathway: N-formimidoyl-L-glutamate from L-histidine
Step 1 of 3: Histidine ammonia-lyase, gene hutH (SpyM51735), UniProt A2RGS5, EC 4.3.1.3
  L-histidine = trans-urocanate + NH4(+) [RHEA:21232]
  Location: Cytoplasm
  Evidence for the pathway: by sequence model
Step 3 of 3: Imidazolonepropionase, gene hutI (SpyM51728), UniProt A2RGR8, EC 3.5.2.7
  4-imidazolone-5-propanoate + H2O = N-formimidoyl-L-glutamate [RHEA:23660]
  Cofactors: Zn(2+), Fe(3+)
  Location: Cytoplasm
  Function: Catalyzes the hydrolytic cleavage of the carbon-nitrogen bond in imidazolone-5-propanoate to yield N-formimidoyl-L-glutamate. It is the third step in the universal histidine degradation pathway.
  Evidence for the pathway: by sequence model

Sub-pathway: L-glutamate from N-formimidoyl-L-glutamate (hydrolase route)
Step 1 of 1: Formimidoylglutamase, gene hutG (SpyM51736), UniProt A2RGS6, EC 3.5.3.8
  N-formimidoyl-L-glutamate + H2O = formamide + L-glutamate [RHEA:22492]
  Cofactors: Mn(2+)
  Function: Catalyzes the conversion of N-formimidoyl-L-glutamate to L-glutamate and formamide.
  Evidence for the pathway: by sequence model
